# cholest-5-ene-3beta,7alpha-diol 3beta-dehydrogenase
EC 1.1.1.181
Class: Oxidoreductases > Acting on the CH-OH group of donors > With NAD+ or NADP+ as acceptor
Systematic name: cholest-5-ene-3beta,7alpha-diol:NAD+ 3-oxidoreductase
Also called: 3beta-hydroxy-Delta5-C27-steroid oxidoreductase (ambiguous)

Reaction
- cholest-5-ene-3beta,7alpha-diol + NAD+ = 7alpha-hydroxycholest-4-en-3-one + NADH + H+

Reactions in KEGG
- 7alpha-Hydroxycholesterol + NADP+ <=> 7alpha-Hydroxycholest-4-en-3-one + NADPH + H+ (R04264)
- 7alpha-Hydroxycholesterol + NAD+ <=> 7alpha-Hydroxycholest-4-en-3-one + NADH + H+ (R04263)
- (24S)-Cholest-5-ene-3beta,7alpha,24-triol + NAD+ <=> 7alpha,24-Dihydroxy-4-cholesten-3-one + NADH + H+ (R08721)
- Cholest-5-ene-3beta,7alpha,25-triol + NAD+ <=> 7alpha,25-Dihydroxy-4-cholesten-3-one + NADH + H+ (R08723)
- 7alpha,27-Dihydroxycholesterol + NAD+ <=> 7alpha,26-Dihydroxy-4-cholesten-3-one + NADH + H+ (R08724)
- 3beta,7alpha-Dihydroxy-5-cholestenoate + NAD+ <=> 7alpha-Hydroxy-3-oxo-4-cholestenoate + NADH + H+ (R08728)

Substrates
- cholest-5-ene-3beta,7alpha-diol; NAD+

Products
- 7alpha-hydroxycholest-4-en-3-one; NADH; H+

Pathways
- Primary bile acid biosynthesis (map00120)
- Metabolic pathways (map01100)

Comment
- Highly specific for 3beta,7alpha-dihydroxy-C27-steroids with Delta5-double bond.

Orthologs
- cholest-5-ene-3beta,7alpha-diol 3beta-dehydrogenase (HSD3B7, K12408): human HSD3B7

History
- EC 1.1.1.181 created 1983

References
- Wikvall K. Purification and properties of a 3 beta-hydroxy-delta 5-C27-steroid oxidoreductase from rabbit liver microsomes. J Biol Chem 256:3376-80 (1981) PMID:6937465
- Schwarz M et al. The bile acid synthetic gene 3beta-hydroxy-Delta(5)-C(27)-steroid oxidoreductase is mutated in progressive intrahepatic cholestasis. J Clin Invest 106:1175-84 (2000) PMID:11067870
